alpha-D-Gal-(1->6)-alpha-D-Glc-(1->3)-[L-alpha-D-Hep-(1->7)]-4-O-PO3(2-)-L-alpha-D-Hep-(1->3)-4-O-PO3(2-)-L-alpha-D-Hep-(1->5)-[alpha-Kdo-(2->4)]-alpha-Kdo-(2->6)-lipid A (cpd40121) in ModelSEED biochemistry

formula C143H250N2O73P4, charge -10; SMILES CCCCCCCCCCCCCC(=O)O[C@H](CCCCCCCCCCC)CC(=O)O[C@@H]1[C@@H](NC(=O)C[C@@H](CCCCCCCCCCC)OC(=O)CCCCCCCCCCC)[C@H](OC[C@H]2O[C@H](OP(=O)([O-])[O-])[C@H](NC(=O)C[C@H](O)CCCCCCCCCCC)[C@@H](OC(=O)C[C@H](O)CCCCCCCCCCC)[C@@H]2O)O[C@H](CO[C@]2(C(=O)[O-])C[C@@H](O[C@]3(C(=O)[O-])C[C@@H](O)[C@@H](O)[C@@H]([C@H](O)CO)O3)[C@@H](O[C@H]3O[C@H]([C@@H](O)CO)[C@@H](OP(=O)([O-])[O-])[C@H](O[C@H]4O[C@H]([C@@H](O)CO[C@H]5O[C@H]([C@@H](O)CO)[C@@H](O)[C@H](O)[C@@H]5O)[C@@H](OP(=O)([O-])[O-])[C@H](O[C@H]5O[C@H](CO[C@H]6O[C@H](CO)[C@H](O)[C@H](O)[C@H]6O)[C@@H](O)[C@H](O)[C@H]5O)[C@@H]4O)[C@@H]3O)[C@@H]([C@H](O)CO)O2)[C@H]1OP(=O)([O-])[O-]; InChIKey ANYWVBWOMFKRSV-MAMQQNSWSA-D

Synonyms: galactosyl-glucosyl-heptosyl3-KDO2-lipid A-bisphosphate(10-)

ChEBI 62001

Formed in:
- UDP-D-galactopyranose + alpha-D-Glc-(1->3)-[L-alpha-D-Hep-(1->7)]-4-O-PO3(2-)-L-alpha-D-Hep-(1->3)-4-O-PO3(2-)-L-alpha-D-Hep-(1->5)-[alpha-Kdo-(2->4)]-alpha-Kdo-(2->6)-lipid A => UDP + H+ + alpha-D-Gal-(1->6)-alpha-D-Glc-(1->3)-[L-alpha-D-Hep-(1->7)]-4-O-PO3(2-)-L-alpha-D-Hep-(1->3)-4-O-PO3(2-)-L-alpha-D-Hep-(1->5)-[alpha-Kdo-(2->4)]-alpha-Kdo-(2->6)-lipid A (rxn49920)
Consumed in:
- UDP-glucose + alpha-D-Gal-(1->6)-alpha-D-Glc-(1->3)-[L-alpha-D-Hep-(1->7)]-4-O-PO3(2-)-L-alpha-D-Hep-(1->3)-4-O-PO3(2-)-L-alpha-D-Hep-(1->5)-[alpha-Kdo-(2->4)]-alpha-Kdo-(2->6)-lipid A => UDP + H+ + alpha-D-Glc-(1->3)-[alpha-D-Gal-(1->6)]-alpha-D-Glc-(1->3)-[L-alpha-D-Hep-(1->7)]-4-O-PO3(2-)-L-alpha-D-Hep-(1->3)-4-O-PO3(2-)-L-alpha-D-Hep-(1->5)-[alpha-Kdo-(2->4)]-alpha-Kdo-(2->6)-lipid A (rxn49922)